Relations of Homo sapiens MRM2 in Comparative Toxicogenomics Database, through Pathway Commons
Gene-to-gene relations here were derived automatically, often by joining two papers through a shared chemical. They need not mean that one gene acts on the other.

MRM2 has its state changed by AQP7 [PMID 11972053, 32406909]; AQP9 [PMID 11972053, 19341753, 32406909]; AS3MT [PMID 28537708, 32406909]; CTSL [PMID 23968587, 32406909]; GSTO1 [PMID 16930657, 32406909]; PNP [PMID 12928150, 19248796, 32406909]; SLCO1B1 [PMID 16479312, 32406909].
MRM2 is affected by (S)-colchicine [PMID 24211769]; CGP 52608 [PMID 28238834]; Enterolactone [PMID 19167446]; adenine [PMID 24211769]; aflatoxin B1 [PMID 19770486, 22100608]; arsenite(3-) [PMID 32406909]; atrazine [PMID 22378314]; cisplatin [PMID 24211769]; cobalt dichloride [PMID 19376846]; copper(II) sulfate [PMID 19549813]; coumestrol [PMID 19167446]; cyclosporin A [PMID 25562108]; cylindrospermopsin [PMID 24921660]; ethyl methanesulfonate [PMID 24211769]; etoposide [PMID 24211769]; formaldehyde [PMID 20655997]; hydroxyurea [PMID 24211769]; iron dichloride [PMID 35984750]; lead(0) [PMID 19921347]; leflunomide [PMID 28988120, 29427785]; methyl methanesulfonate [PMID 24211769]; mitomycin C [PMID 24211769]; niclosamide [PMID 36318118]; temozolomide [PMID 31758290]; valproic acid [PMID 25979313, 29154799].
MRM2 is in a complex with G3BP1; RORA.